Pathway figure: Regulation of PD-1 and PD-L1 expression in sepsis
Paper: Role of regulation of PD-1 and PD-L1 expression in sepsis. Teng Zhang, et al. Front Immunol. 2023;14:1029438. PMC10035551, F1
Possible Homo sapiens genes, matched automatically to the figure's text: APC, CD86, CD80, CD28, ZAP70
Possible Mus musculus genes, matched automatically to the figure's text: Apc, Cd86, Cd80, Cd28, Zap70, ap, Apk

Caption: Overview of the PD-1 and PD-L1 checkpoints and signaling pathways associated with them. The presentation of antigen by MHC on APCs to the TCR complex on T cells activates T cells via the Zap70 and ERK/MAPK signaling pathways. CD28 on T cells binds to CD80/86 on APCs to provide co-stimulatory signals. PD-1/PD-L and CTLA-4 signaling suppress the AKT signaling pathway to limit T cell activation. CTLA-4 suppresses the AKT pathway directly by recruiting PP2A, while PD-1 signaling includes SHP-mediated regulation of Zap20 and the PI3K/AKT signaling pathway. Green lines indicate stimulatory messages, while red lines represent inhibitory ones. ITSM and ITIM are intracellular domains of immunological checkpoints that are responsible for intracellular signaling. APC, antigen presenting cell; TCR, T cell receptor; MHC, major histocompatibility complex; PD-1, programmed death-1; CTLA4, cytotoxic T lymphocyte antigen-4; ZAP70, zeta chain of T cell receptor associated protein kinase 70; PI3K, phosphoinositide 3 kinase; PP2A, protein phosphatase 2A; ERK, extracellular signal-regulated kinase; MAPK, mitogen activated protein kinase; AKT, protein kinase B; ITIM, immunoreceptor tyrosine-based inhibition motif; ITSM, immunoreceptor tyrosine-based motif; SHP, Src homology region 2 domain-containing phosphatase.
